Organism: Paracoccus denitrificans PD1222
Source: RegPrecise 3
Regulator type: Transcription factor
Regulation mode: repressor
Size: 3 genes in 1 operons
Method: comparative genomics reconstruction; positions are relative to the first gene's start codon

Regulated operons:
- pydC-pydB-pydP. Site: TATTGACTGGTTGATAAAAT at -225 (score 5.1). Genes: pydC (Pden_1113): Beta-ureidopropionase (EC 3.5.1.6); pydB (Pden_1112): phenylhydantoinase; pydP (Pden_1111): Pyrimidine permease in reductive pathway.

Regulon: RutR regulon
Biological process: Pyrimidine utilization
Effector: Uracil
Regulator family: TetR
Regulator locus tag: Pden_1121
Regulog: RutR - Rhodobacterales
